o-Nitrobenzoate degradation pathway (EAWAG Biocatalysis/Biodegradation Database)

o-Nitrobenzoate is used as a reagent for protection of NH2 groups in organic synthesis. Pseudomonas fluorescens KU-7, Arthrobacter protophormiae RKJ100, and other strains are capable of utilizing o-nitrobenzoate as the sole carbon, nitrogen and energy source (Hasegawa et al., 2000; Chauhn et al., 2000; Muraki et al., 2003). o-Nitrobenzoate is degraded by a two electron reduction of the nitro moiety, yielding o-Hydroxylaminobenzoate. Ps. fluorescens KU-7 (Hasegawa et al., 2000), and more recently A. protophormiae RKJ100 (Pandey et al., 2003), were shown to transform o-Hydroxylaminobenzoate to 3-Hydroxyanthranilate. In addition, A. protophormiae RKJ100 can transform it to 2-Aminobenzoate (anthranilic acid). This oxygen-insensitive reductive catabolic pathway of o-nitrobenzoate provides evidence that 2-Aminobenzoate is not produced as a side reaction but is an obligate intermediate in a direct energy yielding metabolic pathway by Arthrobacter protophormiae RKJ100 (Chauhan et al., 2000).

Reactions in order from the starting compound:
1. nitrobenzoate nitroreductase (EC 1.7.1.-): o-Nitrobenzoate + NADPH + H+ + NADPH + H+ => o-Hydroxylaminobenzoate + NADP+ + H2O + NADP+; via [o-Nitrosobenzoate]; rule bt0078: Nitrobenzenoid to Hydroxylaminobenzenoid; reference: Chauhan A, Jain RK. Biochem Biophys Res Commun (2000) 267(1): 236-44.
2. o-hydroxylaminobenzoate nitroreductase (EC 1.7.-.-): o-Hydroxylaminobenzoate + 2H+ + 2e- => 2-Aminobenzoate + H2O; rule bt0035: aromatic Hydroxylamine to aromatic Amine; reference: Chauhan A, Jain RK. Biochem Biophys Res Commun (2000) 267(1): 236-44.
3. o-hydroxylaminobenzoate mutase (EC 5.4.4.-): o-Hydroxylaminobenzoate => 3-Hydroxyanthranilate; rule bt0037: 1-Hydroxylamino, 2-unsubstituted benzenoid to 1-Amino-2-hydroxybenzenoid; reference: Pandey G, Paul D, Jain RK. FEMS Microbiol Lett (2003) 229(2): 231-6.
4. 3-hydroxyanthranilate 3,4-dioxygenase (EC 1.13.11.6): 3-Hydroxyanthranilate + O2 => 2-Amino-3-carboxymuconate-6-semialdehyde + H+; rule bt0041: 1-Amino-2-hydroxy-3-unsubstituted benzenoid to distal extradiol ring cleavage; reference: Pandey G, Paul D, Jain RK. FEMS Microbiol Lett (2003) 229(2): 231-6.

Text map:
                                        o-Nitrobenzoate
                                    Pseudomonas fluorescens KU-7
                                 Arthrobacter protophormiae RKJ100
                                               |
                                               | o-nitrobenzoate
                                               | nitroreductase
                                               v
                                               |
                                               v
                                  +-o-Hydroxylaminobenzoate-+
                       (only A. protophormiae)              |
                                  |                         |
          o-hydroxylaminobenzoate |                         | o-hydroxylaminobenzoate
                   nitroreductase |                         | mutase
                                  |                         |
                                  |                         |
                                  v                         v
                          2-Aminobenzoate         3-Hydroxyanthranilate
                                  |                         |
                                  |                         | 3-hydroxyanthranilate
                                  |                         | 3,4-dioxygenase
                                  |                         |
                                  v                         v
                                to the          2-Amino-3-carboxymuconate-
                           2-Aminobenzoate            6-semialdehyde
                               Pathway                      |
                                                            |
                                                            |
                                                            v
                                                       Intermediary
                                                        Metabolism
                                                          (KEGG)